MIR200B: innate immunity interactions
Curated in InnateDB. Organism: Homo sapiens.

- EGR1 interacts with MIR200B (physical association; MIR200B dna). chromatin immunoprecipitation assay, lymphocyte, chronic myeloid leukemia cell line, PMID 20811575